A KEGG BRITE hierarchy (part 2 of 2)

Serine/threonine kinases: Other:
  K08871 BRD2; bromodomain-containing protein 2
  K11721 BRD3; bromodomain-containing protein 3
  K11722 BRD4; bromodomain-containing protein 4
  K11724 BRDT; bromodomain testis-specific protein
FAST family
  K08290 FASTK; Fas-activated serine/threonine kinase [EC:2.7.11.8]
G11 family
  K08880 STK19; serine/threonine kinase 19 [EC:2.7.11.1]
H11 family
  K08879 HSPB8; heat shock protein beta-8
PDHK family [OT]
  K12077 PDK1; pyruvate dehydrogenase kinase isoform 1 [EC:2.7.11.2]
  K00898 PDK2_3_4; pyruvate dehydrogenase kinase 2/3/4 [EC:2.7.11.2]
  K00905 BCKDK; [3-methyl-2-oxobutanoate dehydrogenase (acetyl-transferring)] kinase [EC:2.7.11.4]
PIKK family [OT]
  K04728 ATM, TEL1; serine-protein kinase ATM [EC:2.7.11.1]
  K06640 ATR; serine/threonine-protein kinase ATR [EC:2.7.11.1]
  K07203 MTOR, FRAP, TOR; serine/threonine-protein kinase mTOR [EC:2.7.11.1]
  K06642 PRKDC; DNA-dependent protein kinase catalytic subunit [EC:2.7.11.1]
  K08873 SMG1; serine/threonine-protein kinase SMG1 [EC:2.7.11.1]
  K08874 TRRAP; transformation/transcription domain-associated protein
RIO family [OT]
  K07178 RIOK1; RIO kinase 1 [EC:2.7.11.1]
  K07179 RIOK2; RIO kinase 2 [EC:2.7.11.1]
  K08872 RIOK3, SUDD; RIO kinase 3 [EC:2.7.11.1]
TAF1 family
  K03125 TAF1; transcription initiation factor TFIID subunit 1 [EC:2.3.1.48 2.7.11.1]
  K08060 CIITA; MHC class II transactivator [EC:2.7.11.1]
TIF1 family [OT]
  K08881 TRIM24, TIF1A; tripartite motif-containing protein 24 [EC:2.3.2.27]
  K08882 TRIM28, TIF1B; tripartite motif-containing protein 28 [EC:2.3.2.27]
  K08883 TRIM33, TIF1G; tripartite motif-containing protein 33 [EC:2.3.2.27]
Other
  K08877 UHMK1, KIS; serine/threonine-protein kinase Kist [EC:2.7.11.1]
  K11789 DCAF1, VPRBP; DDB1- and CUL4-associated factor 1 [EC:2.7.11.1]
  K16316 STK31, TDRD8; serine/threonine-protein kinase 31 [EC:2.7.11.1]
  K17547 SGK196; glycoprotein-mannosyl O6-kinase [EC:2.7.1.183]
  K16288 DSTYK, RIPK5; dual serine/threonine and tyrosine protein kinase [EC:2.7.12.1]
  K17546 STKLD1; serine/threonine kinase-like domain-containing protein STKLD1
  K13429 CERK1; chitin elicitor receptor kinase 1
  K13430 PBS1; serine/threonine-protein kinase PBS1 [EC:2.7.11.1]
  K13435 PTO; serine/threonine-protein kinase Pto
  K13436 PTI1; pto-interacting protein 1 [EC:2.7.11.1]
  K13437 XA21; receptor kinase-like protein
  K16224 FRK1; senescence-induced receptor-like serine/threonine-protein kinase
  K16314 ELM1; serine/threonine-protein kinase ELM1 [EC:2.7.11.1]
  K21157 SAK1; SNF1-activating kinase 1 [EC:2.7.11.1]
  K21158 TOS3; serine/threonine-protein kinase TOS3 [EC:2.7.11.1]
  K22009 MCK1; protein kinase MCK1
Bacterial family
  K11889 impN; type VI secretion system protein ImpN [EC:2.7.11.1]
  K11912 ppkA; serine/threonine-protein kinase PpkA [EC:2.7.11.1]
  K14949 pknG; serine/threonine-protein kinase PknG [EC:2.7.11.1]
  K22893 pknH; serine/threonine kinase PknH [EC:2.7.11.1]
  K13419 pknK; serine/threonine-protein kinase PknK [EC:2.7.11.1]
  K12132 prkC, stkP; eukaryotic-like serine/threonine-protein kinase [EC:2.7.11.1]
  K23472 ypkA, yopO; serine/threonine protein kinase YpkA [EC:2.7.11.1]
  K07154 hipA; serine/threonine-protein kinase HipA [EC:2.7.11.1]
  K15486 legK1; serine/threonine-protein kinase LegK1 [EC:2.7.1.-]
  K17752 rsbT; serine/threonine-protein kinase RsbT [EC:2.7.11.1]
  K04757 rsbW; serine/threonine-protein kinase RsbW (anti-sigma-B/F factor) [EC:2.7.11.1]
  K06379 spoIIAB; stage II sporulation protein AB (anti-sigma F factor) [EC:2.7.11.1]
  K08884 K08884; serine/threonine protein kinase, bacterial [EC:2.7.11.1]

Receptor serine/threonine kinases (RSTK): TKL group:
TGFBR1 family [OT]
  K04675 ACVR1, ALK2; activin receptor type-1 [EC:2.7.11.30]
  K13594 ACVRL1, ALK1; activin receptor-like kinase 1 [EC:2.7.11.30]
  K13567 ACVR1B, ALK4; activin receptor type-1B [EC:2.7.11.30]
  K13568 ACVR1C, ALK7; activin receptor type-1C [EC:2.7.11.30]
  K04673 BMPR1A, ALK3, CD292; bone morphogenetic protein receptor type-1A [EC:2.7.11.30]
  K13578 BMPR1B, ALK6, CDw293; bone morphogenetic protein receptor type-1B [EC:2.7.11.30]
  K04674 TGFBR1, ALK5; TGF-beta receptor type-1 [EC:2.7.11.30]
TGFBR2 family [OT]
  K04670 ACVR2A; activin receptor type-2A [EC:2.7.11.30]
  K13596 ACVR2B; activin receptor type-2B [EC:2.7.11.30]
  K04672 AMHR2; anti-mullerian hormone receptor type-2 [EC:2.7.11.30]
  K04671 BMPR2; bone morphogenetic protein receptor type-2 [EC:2.7.11.30]
  K04388 TGFBR2; TGF-beta receptor type-2 [EC:2.7.11.30]
  K04669 TGFBRX; TGF-beta receptor, other

Receptor tyrosine kinases (RTK):
EGFR family [OT]
  K04361 EGFR, ERBB1; epidermal growth factor receptor [EC:2.7.10.1]
  K05083 ERBB2, HER2, CD340; receptor tyrosine-protein kinase erbB-2 [EC:2.7.10.1]
  K05084 ERBB3, HER3; receptor tyrosine-protein kinase erbB-3 [EC:2.7.10.1]
  K05085 ERBB4, HER4; receptor tyrosine-protein kinase erbB-4 [EC:2.7.10.1]
INSR family [OT]
  K05086 INSRR; insulin receptor-related receptor [EC:2.7.10.1]
  K04527 INSR, CD220; insulin receptor [EC:2.7.10.1]
  K05087 IGF1R, CD221; insulin-like growth factor 1 receptor [EC:2.7.10.1]
PDGFR family [OT]
  K04363 PDGFRA, CD140A; platelet-derived growth factor receptor alpha [EC:2.7.10.1]
  K05089 PDGFRB, CD140B; platelet-derived growth factor receptor beta [EC:2.7.10.1]
  K05090 CSF1R, FMS, CD115; macrophage colony-stimulating factor 1 receptor [EC:2.7.10.1]
  K05091 KIT, SCFR, CD117; proto-oncogene tyrosine-protein kinase Kit [EC:2.7.10.1]
  K05092 FLT3, FLK2, CD135; fms-related tyrosine kinase 3 [EC:2.7.10.1]
FGFR family [OT]
  K04362 FGFR1, CD331; fibroblast growth factor receptor 1 [EC:2.7.10.1]
  K05093 FGFR2, CD332; fibroblast growth factor receptor 2 [EC:2.7.10.1]
  K05094 FGFR3, CD333; fibroblast growth factor receptor 3 [EC:2.7.10.1]
  K05095 FGFR4, CD334; fibroblast growth factor receptor 4 [EC:2.7.10.1]
VEGFR family [OT]
  K05096 FLT1, VEGFR1; FMS-like tyrosine kinase 1 [EC:2.7.10.1]
  K05097 FLT4, VEGFR3; FMS-like tyrosine kinase 4 [EC:2.7.10.1]
  K05098 KDR, VEGFR2, CD309; kinase insert domain protein receptor [EC:2.7.10.1]
MET family
  K05099 MET, HGFR; proto-oncogene tyrosine-protein kinase Met [EC:2.7.10.1]
  K05100 MST1R, RON, CD136; macrophage-stimulating 1 receptor [EC:2.7.10.1]
TRK family [OT]
  K03176 NTRK1, TRKA; neurotrophic tyrosine kinase receptor type 1 [EC:2.7.10.1]
  K04360 NTRK2, TRKB; neurotrophic tyrosine kinase receptor type 2 [EC:2.7.10.1]
  K05101 NTRK3, TRKC; neurotrophic tyrosine kinase, receptor type 3 [EC:2.7.10.1]
EPH family [OT]
  K05102 EPHA1, EPH; Eph receptor A1 [EC:2.7.10.1]
  K05103 EPHA2, ECK; Eph receptor A2 [EC:2.7.10.1]
  K05104 EPHA3, HEK, TYRO4; Eph receptor A3 [EC:2.7.10.1]
  K05105 EPHA4, SEK, TYRO1; Eph receptor A4 [EC:2.7.10.1]
  K05106 EPHA5, EHK1, TYRO4; Eph receptor A5 [EC:2.7.10.1]
  K05107 EPHA6, EHK2; Eph receptor A6 [EC:2.7.10.1]
  K05108 EPHA7, EHK3, HEK11; EphA7 [EC:2.7.10.1]
  K05109 EPHA8, EEK; Eph receptor A8 [EC:2.7.10.1]
  K08897 EPHA10; Eph receptor A10 [EC:2.7.10.1]
  K05110 EPHB1, ELK, NET; Eph receptor B1 [EC:2.7.10.1]
  K05111 EPHB2, ERK, DRT; Eph receptor B2 [EC:2.7.10.1]
  K05112 EPHB3, HEK2, ETK2; Eph receptor B3 [EC:2.7.10.1]
  K05113 EPHB4, HTK; Eph receptor B4 [EC:2.7.10.1]
  K05114 EPHB6; Eph receptor B6 [EC:2.7.10.1]
AXL family
  K05115 AXL, UFO; AXL receptor tyrosine kinase [EC:2.7.10.1]
  K05116 TYRO3, RSE; TYRO3 protein tyrosine kinase 3 [EC:2.7.10.1]
  K05117 MERTK, MER; c-mer proto-oncogene tyrosine kinase [EC:2.7.10.1]
ALK family
  K05119 ALK, CD246; anaplastic lymphoma kinase [EC:2.7.10.1]
  K05118 LTK; leukocyte tyrosine kinase [EC:2.7.10.1]
TIE family
  K05120 TIE1; tyrosine kinase receptor 1 [EC:2.7.10.1]
  K05121 TEK, TIE2, CD202; endothelial-specific receptor tyrosine kinase [EC:2.7.10.1]
ROR family
  K05122 ROR1, NTRKR1; receptor tyrosine kinase-like orphan receptor 1 [EC:2.7.10.1]
  K05123 ROR2, NTRKR2; receptor tyrosine kinase-like orphan receptor 2 [EC:2.7.10.1]
DDR family
  K05124 DDR1, NEP, CD167a; discoidin domain receptor family member 1 [EC:2.7.10.1]
  K05125 DDR2, TKT, CD167b; discoidin domain receptor family member 2 [EC:2.7.10.1]
RET family
  K05126 RET; proto-oncogene tyrosine-protein kinase Ret [EC:2.7.10.1]
ROS family
  K05088 ROS1; proto-oncogene tyrosine-protein kinase ROS [EC:2.7.10.1]
CCK family
  K05127 PTK7, CCK4; PTK7 protein tyrosine kinase 7 [EC:2.7.10.1]
RYK family
  K05128 RYK; RYK receptor-like tyrosine kinase [EC:2.7.10.1]
MUSK family
  K05129 MUSK; muscle, skeletal, receptor tyrosine kinase [EC:2.7.10.1]
LMR family [OT]
  K17480 AATK, LMTK1; lemur tyrosine kinase 1 [EC:2.7.10.1]
  K08898 LMTK2; lemur tyrosine kinase 2 [EC:2.7.10.1]
  K08899 LMTK3; lemur tyrosine kinase 3 [EC:2.7.10.1]

Non-receptor tyrosine kinases:
ABL family
  K06619 ABL1; abelson tyrosine-protein kinase 1 [EC:2.7.10.2]
  K08887 ABL2; abelson tyrosine-protein kinase 2 [EC:2.7.10.2]
ACK family
  K08885 TNK1; non-receptor tyrosine-protein kinase TNK1 [EC:2.7.10.2]
  K08886 TNK2, ACK1; activated CDC42 kinase 1 [EC:2.7.10.2 2.7.11.1]
CSK family
  K05728 CSK; C-terminal Src kinase [EC:2.7.10.4]
  K08888 MATK; megakaryocyte-associated tyrosine kinase [EC:2.7.10.2]
FAK family
  K05725 PTK2, FAK; focal adhesion kinase 1 [EC:2.7.10.2]
  K05871 PTK2B, FAK2; focal adhesion kinase 2 [EC:2.7.10.2]
FES family
  K07527 FES, FPS; tyrosine-protein kinase Fes/Fps [EC:2.7.10.2]
  K08889 FER, TYK3; tyrosine-protein kinase Fer [EC:2.7.10.2]
JAK family [OT]
  K11217 JAK1; Janus kinase 1 [EC:2.7.10.2]
  K04447 JAK2; Janus kinase 2 [EC:2.7.10.2]
  K11218 JAK3; Janus kinase 3 [EC:2.7.10.2]
  K11219 TYK2; non-receptor tyrosine-protein kinase TYK2 [EC:2.7.10.2]
SRC family
  K08890 BLK; B lymphoid tyrosine kinase [EC:2.7.10.2]
  K08891 FGR, SRC2; tyrosine-protein kinase Fgr [EC:2.7.10.2]
  K08892 FRK, PTK5; fyn-related kinase [EC:2.7.10.2]
  K05703 FYN; tyrosine-protein kinase Fyn [EC:2.7.10.2]
  K08893 HCK; hemopoietic cell kinase [EC:2.7.10.2]
  K05854 LYN; tyrosine-protein kinase Lyn [EC:2.7.10.2]
  K05856 LCK; lymphocyte cell-specific protein tyrosine kinase [EC:2.7.10.2]
  K08894 PTK6, BRK; protein tyrosine kinase 6 [EC:2.7.10.2]
  K05704 SRC; tyrosine-protein kinase Src [EC:2.7.10.2]
  K08895 SRMS; tyrosine-protein kinase Srms [EC:2.7.10.2]
  K05705 YES1; tyrosine-protein kinase Yes [EC:2.7.10.2]
  K17511 YRK; proto-oncogene tyrosine-protein kinase YRK [EC:2.7.10.2]
TEC family
  K08896 BMX, ETK; cytoplasmic tyrosine-protein kinase BMX [EC:2.7.10.2]
  K07370 BTK; Bruton agammaglobulinemia tyrosine kinase [EC:2.7.10.2]
  K07363 ITK; IL2-inducible T-cell kinase [EC:2.7.10.2]
  K07364 TEC; tyrosine-protein kinase Tec [EC:2.7.10.2]
  K08016 TXK, RLK; tyrosine-protein kinase TXK [EC:2.7.10.2]
SYK family
  K05855 SYK; spleen tyrosine kinase [EC:2.7.10.2]
  K07360 ZAP70; tyrosine-protein kinase ZAP-70 [EC:2.7.10.2]
  K17512 SHARK; tyrosine-protein kinase shark [EC:2.7.10.2]
Other
  K17510 STYK1; tyrosine-protein kinase STYK1 [EC:2.7.10.2]
  K17548 PKDCC; extracellular tyrosine-protein kinase PKDCC [EC:2.7.10.2]
Bacterial
  K16692 etk-wzc; tyrosine-protein kinase Etk/Wzc [EC:2.7.10.3]
  K16554 exoP, vpsO; polysaccharide biosynthesis transport protein [EC:2.7.10.3]
  K00903 epsB, capB; protein-tyrosine kinase [EC:2.7.10.3]
  K25588 K25588; tyrosine-protein kinase [EC:2.7.10.3]

Histidine kinases:
OmpR family
  K07636 phoR; two-component system, OmpR family, phosphate regulon sensor histidine kinase PhoR [EC:2.7.13.3]
  K07768 senX3; two-component system, OmpR family, sensor histidine kinase SenX3 [EC:2.7.13.3]
  K07637 phoQ; two-component system, OmpR family, sensor histidine kinase PhoQ [EC:2.7.13.3]
  K07638 envZ; two-component system, OmpR family, osmolarity sensor histidine kinase EnvZ [EC:2.7.13.3]
  K07639 rstB; two-component system, OmpR family, sensor histidine kinase RstB [EC:2.7.13.3]
  K07640 cpxA; two-component system, OmpR family, sensor histidine kinase CpxA [EC:2.7.13.3]
  K07650 cssS; two-component system, OmpR family, sensor histidine kinase CssS [EC:2.7.13.3]
  K07641 creC; two-component system, OmpR family, sensor histidine kinase CreC [EC:2.7.13.3]
  K07642 baeS, smeS; two-component system, OmpR family, sensor histidine kinase BaeS [EC:2.7.13.3]
  K07643 basS; two-component system, OmpR family, sensor histidine kinase BasS [EC:2.7.13.3]
  K07644 cusS, copS, silS; two-component system, OmpR family, heavy metal sensor histidine kinase CusS [EC:2.7.13.3]
  K29156 crdS; two-component system, OmpR family, copper resistance sensor histidine kinase CrdS [EC:2.7.13.3]
  K29146 hprS; two-component system, OmpR family, sensor histidine kinase HprS [EC:2.7.13.3]
  K07645 qseC; two-component system, OmpR family, sensor histidine kinase QseC [EC:2.7.13.3]
  K07646 kdpD; two-component system, OmpR family, sensor histidine kinase KdpD [EC:2.7.13.3]
  K07647 torS; two-component system, OmpR family, sensor histidine kinase TorS [EC:2.7.13.3]
  K07648 arcB; two-component system, OmpR family, aerobic respiration control sensor histidine kinase ArcB [EC:2.7.13.3]
  K07649 tctE; two-component system, OmpR family, sensor histidine kinase TctE [EC:2.7.13.3]
  K07651 resE; two-component system, OmpR family, sensor histidine kinase ResE [EC:2.7.13.3]
  K07652 vicK; two-component system, OmpR family, sensor histidine kinase VicK [EC:2.7.13.3]
  K07653 mprB; two-component system, OmpR family, sensor histidine kinase MprB [EC:2.7.13.3]
  K07654 mtrB; two-component system, OmpR family, sensor histidine kinase MtrB [EC:2.7.13.3]
  K07655 prrB; two-component system, OmpR family, sensor histidine kinase PrrB [EC:2.7.13.3]
  K07656 trcS; two-component system, OmpR family, sensor histidine kinase TrcS [EC:2.7.13.3]
  K11328 nrsS, rppB; two-component system, OmpR family, Ni(II)-sensor and/or redox sensor kinase NrsS [EC:2.7.13.3]
  K11520 manS; two-component system, OmpR family, manganese sensing sensor histidine kinase [EC:2.7.13.3]
  K07769 nblS, dfr, dspA, hik33; two-component system, OmpR family, sensor histidine kinase NblS [EC:2.7.13.3]
  K08479 sasA; two-component system, OmpR family, clock-associated histidine kinase SasA [EC:2.7.13.3]
  K10681 saeS; two-component system, OmpR family, sensor histidine kinase SaeS [EC:2.7.13.3]
  K11629 bceS; two-component system, OmpR family, bacitracin resistance sensor histidine kinase BceS [EC:2.7.13.3]
  K19077 graS; two-component system, OmpR family, sensor histidine kinase GraS [EC:2.7.13.3]
  K19081 braS, bceS; two-component system, OmpR family, sensor histidine kinase BraS/BceS [EC:2.7.13.3]
  K11633 yxdK; two-component system, OmpR family, sensor histidine kinase YxdK [EC:2.7.13.3]
  K14980 chvG; two-component system, OmpR family, sensor histidine kinase ChvG [EC:2.7.13.3]
  K14982 ciaH; two-component system, OmpR family, sensor histidine kinase CiaH [EC:2.7.13.3]
  K18072 parS; two-component system, OmpR family, sensor kinase ParS [EC:2.7.13.3]
  K18143 adeS; two-component system, OmpR family, sensor histidine kinase AdeS [EC:2.7.13.3]
  K18345 vanSB, vanS, vanSD; two-component system, OmpR family, sensor histidine kinase VanS [EC:2.7.13.3]
  K18350 vanSC, vanSE, vanSG; two-component system, OmpR family, sensor histidine kinase VanS [EC:2.7.13.3]
  K18351 vanSAc; two-component system, OmpR family, sensor histidine kinase VanS [EC:2.7.13.3]
  K18940 arlS; two-component system, OmpR family, sensor histidine kinase ArlS [EC:2.7.13.3]
  K18986 ihk; two-component system, OmpR family, sensor kinase Ihk [EC:2.7.13.3]
  K19609 pfeS, pirS; two-component system, OmpR family, sensor histidine kinase PfeS [EC:2.7.13.3]
  K20487 nisK, spaK; two-component system, OmpR family, lantibiotic biosynthesis sensor histidine kinase NisK/SpaK [EC:2.7.13.3]
  K29137 qarB; two-component system, OmpR family, sensor histidine kinase QarB [EC:2.7.13.3]
  K29154 hssS; two-component system, OmpR family, heme sensor histidine kinase HssS [EC:2.7.13.3]
  K29209 K29209; two component system, OmpR family, neurotoxin gene cluster sensor histidine kinase [EC:2.7.13.3]
  K02484 K02484; two-component system, OmpR family, sensor kinase [EC:2.7.13.3]
NarL family
  K07673 narX; two-component system, NarL family, nitrate/nitrite sensor histidine kinase NarX [EC:2.7.13.3]
  K07674 narQ; two-component system, NarL family, nitrate/nitrite sensor histidine kinase NarQ [EC:2.7.13.3]
  K07675 uhpB; two-component system, NarL family, sensor histidine kinase UhpB [EC:2.7.13.3]
  K20263 fusK; two-component system, NarL family, sensor histidine kinase FusK [EC:2.7.13.3]
  K07676 rcsD; two-component system, NarL family, sensor histidine kinase RcsD [EC:2.7.13.3]
  K07677 rcsC; two-component system, NarL family, capsular synthesis sensor histidine kinase RcsC [EC:2.7.13.3]
  K07678 barA, gacS, varS; two-component system, NarL family, sensor histidine kinase BarA [EC:2.7.13.3]
  K07679 evgS, bvgS; two-component system, NarL family, sensor histidine kinase EvgS [EC:2.7.13.3]
  K07680 comP; two-component system, NarL family, sensor histidine kinase ComP [EC:2.7.13.3]
  K07777 degS; two-component system, NarL family, sensor histidine kinase DegS [EC:2.7.13.3]
  K07778 desK; two-component system, NarL family, sensor histidine kinase DesK [EC:2.7.13.3]
  K07681 vraS; two-component system, NarL family, vancomycin resistance sensor histidine kinase VraS [EC:2.7.13.3]
  K11617 liaS; two-component system, NarL family, sensor histidine kinase LiaS [EC:2.7.13.3]
  K07682 devS; two-component system, NarL family, sensor histidine kinase DevS [EC:2.7.13.3]
  K27105 dosT; two-component system, NarL family, sensor histidine kinase DosT [EC:2.7.13.3]
  K07683 nreB; two-component system, NarL family, sensor histidine kinase NreB [EC:2.7.13.3]
  K11623 ydfH; two-component system, NarL family, sensor histidine kinase YdfH [EC:2.7.13.3]
  K14988 salK; two-component system, NarL family, secretion system sensor histidine kinase SalK
  K27076 pprA; two-component system, NarL family, sensor histidine kinase PprA [EC:2.7.13.3]
  K02480 K02480; two-component system, NarL family, sensor kinase [EC:2.7.13.3]
Spo family [OT]
  K02491 kinA; two-component system, sporulation sensor kinase A [EC:2.7.13.3]
  K07697 kinB; two-component system, sporulation sensor kinase B [EC:2.7.13.3]
  K07698 kinC; two-component system, sporulation sensor kinase C [EC:2.7.13.3]
  K13532 kinD; two-component system, sporulation sensor kinase D [EC:2.7.13.3]
  K13533 kinE; two-component system, sporulation sensor kinase E [EC:2.7.13.3]
CitB family [OT]
  K07700 dpiB, citA; two-component system, CitB family, cit operon sensor histidine kinase CitA [EC:2.7.13.3]
  K11637 citS; two-component system, CitB family, sensor histidine kinase CitS [EC:2.7.13.3]
  K07701 dcuS; two-component system, CitB family, sensor histidine kinase DcuS [EC:2.7.13.3]
  K11691 K11691, dctS; two-component system, CitB family, sensor histidine kinase DctS [EC:2.7.13.3]
  K11614 yufL, malK; two-component system, CitB family, sensor histidine kinase MalK [EC:2.7.13.3]
  K02476 K02476; two-component system, CitB family, sensor kinase [EC:2.7.13.3]
LytTR family [OT]
  K07704 lytS; two-component system, LytTR family, sensor histidine kinase LytS [EC:2.7.13.3]
  K08082 algZ; two-component system, LytTR family, sensor histidine kinase AlgZ [EC:2.7.13.3]
  K11640 natK; two-component system, LytTR family, sensor histidine kinase NatK [EC:2.7.13.3]
  K07706 agrC, blpH, fsrC; two-component system, LytTR family, sensor histidine kinase AgrC [EC:2.7.13.3]
  K20339 agrC2; two-component system, LytTR family, sensor histidine kinase AgrC2 [EC:2.7.13.3]
  K12294 comD; two-component system, LytTR family, sensor histidine kinase ComD [EC:2.7.13.3]
  K27882 btsS; two-component system, LytTR family, low-concentration pyruvate sensor kinase [EC:2.7.13.3]
  K27884 pyrS; two-component system, LytTR family, high-concentration pyruvate sensor kinase [EC:2.7.13.3]
  K02478 K02478; two-component system, LytTR family, sensor kinase [EC:2.7.13.3]
NtrC family
  K07708 glnL, ntrB; two-component system, NtrC family, nitrogen regulation sensor histidine kinase GlnL [EC:2.7.13.3]
  K13598 ntrY; two-component system, NtrC family, nitrogen regulation sensor histidine kinase NtrY [EC:2.7.13.3]
  K07709 zraS, hydH; two-component system, NtrC family, sensor histidine kinase HydH [EC:2.7.13.3]
  K07710 atoS; two-component system, NtrC family, sensor histidine kinase AtoS [EC:2.7.13.3]
  K02668 pilS, pehS; two-component system, NtrC family, sensor histidine kinase PilS [EC:2.7.13.3]
  K07711 glrK, qseE; two-component system, NtrC family, sensor histidine kinase GlrK [EC:2.7.13.3]
  K08475 pgtB; two-component system, NtrC family, phosphoglycerate transport system sensor histidine kinase PgtB [EC:2.7.13.3]
  K10125 dctB; two-component system, NtrC family, C4-dicarboxylate transport sensor histidine kinase DctB [EC:2.7.13.3]
  K11383 kinB; two-component system, NtrC family, sensor histidine kinase KinB [EC:2.7.13.3]
  K19661 hupT, hoxJ; two-component system, NtrC family, sensor histidine kinase HupT/HoxJ [EC:2.7.13.3]
  K02482 flgS; two-component system, NtrC family, sensor kinase [EC:2.7.13.3]
CheA family [OT]
  K03407 cheA; two-component system, chemotaxis family, sensor kinase CheA [EC:2.7.13.3]
  K06596 chpA; chemosensory pili system protein ChpA (sensor histidine kinase/response regulator)
  K11526 pixL; two-component system, chemotaxis family, sensor histidine kinase and response regulator PixL
  K13490 wspE; two-component system, chemotaxis family, sensor histidine kinase and response regulator WspE
  K11354 cph1; two-component system, chemotaxis family, sensor kinase Cph1 [EC:2.7.13.3]
Cell cycle family [OT]
  K07716 pleC; two-component system, cell cycle sensor histidine kinase PleC [EC:2.7.13.3]
  K11357 divJ; two-component system, cell cycle sensor histidine kinase DivJ [EC:2.7.13.3]
  K13587 cckA; two-component system, cell cycle sensor histidine kinase and response regulator CckA [EC:2.7.13.3]
  K02489 hk1; two-component system, glycerol uptake and utilization sensor kinase [EC:2.7.13.3]
Lux family [OT]
  K10909 luxQ; two-component system, autoinducer 2 sensor kinase/phosphatase LuxQ [EC:2.7.13.3 3.1.3.-]
  K10916 cqsS; two-component system, CAI-1 autoinducer sensor kinase/phosphatase CqsS [EC:2.7.13.3 3.1.3.-]
  K15850 luxN; two-component system, autoinducer 1 sensor kinase/phosphatase LuxN [EC:2.7.13.3 3.1.3.-]
LuxR family [OT]
  K11711 dctS; two-component system, LuxR family, sensor histidine kinase DctS [EC:2.7.13.3]
  K13040 ttrS; two-component system, LuxR family, sensor histidine kinase TtrS [EC:2.7.13.3]
  K14986 fixL; two-component system, LuxR family, sensor kinase FixL [EC:2.7.13.3]
  K14978 ssrA; two-component system, LuxR family, secretion system sensor histidine kinase SsrA
Other
  K10942 flrB, fleS, flaL; two-component system, sensor histidine kinase FlrB [EC:2.7.13.3]
  K11231 SLN1; osomolarity two-component system, sensor histidine kinase SLN1 [EC:2.7.13.3]
  K19690 CHK1; osomolarity two-component system, sensor histidine kinase CHK1 [EC:2.7.13.3]
  K19691 NIK1, TCSC; osomolarity two-component system, sensor histidine kinase NIK1 [EC:2.7.13.3]
  K19692 TCSA; osomolarity two-component system, sensor histidine kinase TcsA [EC:2.7.13.3]
  K10715 rpfC; two-component system, sensor histidine kinase RpfC [EC:2.7.13.3]
  K07717 glnK; two-component system, sensor histidine kinase GlnK [EC:2.7.13.3]
  K25212 hptS; two-component system, sensor histidine kinase HptS [EC:2.7.13.3]
  K07718 yesM; two-component system, sensor histidine kinase YesM [EC:2.7.13.3]
  K11356 cikA; two-component system, sensor histidine kinase and response regulator [EC:2.7.13.3]
  K15011 regB, regS, actS; two-component system, sensor histidine kinase RegB [EC:2.7.13.3]
  K19616 fitF; two-component system, sensor histidine kinase and response regulator FitF [EC:2.7.13.3]
  K19621 phcS; two-component system, sensor histidine kinase PhcS [EC:2.7.13.3]
  K20973 sagS; two-component system, sensor histidine kinase SagS [EC:2.7.13.3]
  K20974 K20974; two-component system, sensor histidine kinase [EC:2.7.13.3]
  K20975 K20975; two-component system, sensor histidine kinase [EC:2.7.13.3]
  K00936 pdtaS; two-component system, sensor histidine kinase PdtaS [EC:2.7.13.3]
  K19694 chiS; two-component system, sensor histidine kinase ChiS
  K20971 ladS; two-component system, sensor histidine kinase LadS
  K20972 retS; two-component system, sensor histidine kinase RetS
  K02486 K02486; two-component system, sensor kinase [EC:2.7.13.3]
  K11527 K11527; two-component system, sensor histidine kinase and response regulator [EC:2.7.13.3]
  lassification taken and modified from Hanks (2003)

Name of this hierarchy: Protein Kinases
KEGG BRITE hierarchy ko01001
